Organism: Homo sapiens
Source: CORUM
Cell line: NLT cells; COS-7 cells
Purification: two hybrid; fluorescence microscopy; luminiscence technology
Reference: PMID 11916967

Subunits (2):
- AR (androgen receptor): Androgen receptor
- CTNNB1 (catenin beta 1): Catenin beta-1

Complex: AR-CTNNB1 complex
Androgens promote the cytoplasmic-nuclear translocation of beta-catenin, a critical component of the Wnt signaling pathway. Beta-catenin (CTNNB1) is able to bind to the androgen receptor (AR) in a ligand-dependent manner, is recruited to androgen responsive elements (AREs) in AR target genes, and enhances transcriptional activity by the AR.
Synonyms: AR-Catenin beta-1 complex
Functions: nucleus; regulation of DNA-templated transcription; response to testosterone; cellular response to steroid hormone stimulus
Drugs: Using fluorescence imaging and luciferase reporter gene experiments, it was shown that (the non-FDA approved drug) dihydrotestosterone (DHT) increases the formation and increases the AR transcriptional activity of the AR-CTNNB1 complex, depending on the promoter tested (PMID: 11916967).
